Pathways of peptide export from the mitochondrion

Organism: Plasmodium falciparum 3D7
Source: Malaria Parasite Metabolic Pathways (MPMP)

Proteins in the map:
- ABC transporter: PF3D7_0810200 (ABC1 family, putative, ABCK1)
- i-AAA protease (EC 3.4.24.-): PF3D7_1464900 (ATP-dependent zinc metalloprotease FTSH, putative)
- m-AAA protease (EC 3.4.24.-): PF3D7_1119600 (ATP-dependent zinc metalloprotease FTSH, putative)
- Prohibitin: PF3D7_0829200 (prohibitin, putative)

Category: Physiology > Mitochondrial functions
